L-lysine biosynthesis via DAP pathway in Rickettsia typhi (strain ATCC VR-144 / Wilmington)

Class: Amino-acid biosynthesis

Sub-pathway: (S)-tetrahydrodipicolinate from L-aspartate
Step 1 of 4: Aspartokinase, gene lysC (RT0738), UniProt Q68VZ7, EC 2.7.2.4
  L-aspartate + ATP = 4-phospho-L-aspartate + ADP [RHEA:23776]
Step 2 of 4: Aspartate-semialdehyde dehydrogenase, gene asd (RT0306), UniProt Q68X56, EC 1.2.1.11
  L-aspartate 4-semialdehyde + phosphate + NADP(+) = 4-phospho-L-aspartate + NADPH + H(+) [RHEA:24284]
  Function: Catalyzes the NADPH-dependent formation of L-aspartate-semialdehyde (L-ASA) by the reductive dephosphorylation of L-aspartyl-4-phosphate.
  Evidence for the pathway: by sequence model
Step 3 of 4: 4-hydroxy-tetrahydrodipicolinate synthase, gene dapA (RT0415), UniProt Q9AKE4, EC 4.3.3.7
  L-aspartate 4-semialdehyde + pyruvate = (2S,4S)-4-hydroxy-2,3,4,5-tetrahydrodipicolinate + H2O + H(+) [RHEA:34171]
  Location: Cytoplasm
  Function: Catalyzes the condensation of (S)-aspartate-beta-semialdehyde [(S)-ASA] and pyruvate to 4-hydroxy-tetrahydrodipicolinate (HTPA).
  Evidence for the pathway: by sequence model
Step 4 of 4: 4-hydroxy-tetrahydrodipicolinate reductase, gene dapB (RT0137), UniProt Q68XM0, EC 1.17.1.8
  (S)-2,3,4,5-tetrahydrodipicolinate + NAD(+) + H2O = (2S,4S)-4-hydroxy-2,3,4,5-tetrahydrodipicolinate + NADH + H(+) [RHEA:35323]
  (S)-2,3,4,5-tetrahydrodipicolinate + NADP(+) + H2O = (2S,4S)-4-hydroxy-2,3,4,5-tetrahydrodipicolinate + NADPH + H(+) [RHEA:35331]
  Location: Cytoplasm
  Function: Catalyzes the conversion of 4-hydroxy-tetrahydrodipicolinate (HTPA) to tetrahydrodipicolinate.
  Evidence for the pathway: by sequence model

Sub-pathway: LL-2,6-diaminopimelate from (S)-tetrahydrodipicolinate (succinylase route)
Step 1 of 3: 2,3,4,5-tetrahydropyridine-2,6-dicarboxylate N-succinyltransferase, gene dapD (RT0183), UniProt Q68XH5, EC 2.3.1.117
  (S)-2,3,4,5-tetrahydrodipicolinate + succinyl-CoA + H2O = (S)-2-succinylamino-6-oxoheptanedioate + CoA [RHEA:17325]
  Location: Cytoplasm
  Evidence for the pathway: by sequence model
Step 3 of 3: Succinyl-diaminopimelate desuccinylase, gene dapE (RT0865), UniProt Q68VN9, EC 3.5.1.18
  N-succinyl-(2S,6S)-2,6-diaminopimelate + H2O = (2S,6S)-2,6-diaminopimelate + succinate [RHEA:22608]
  Cofactors: Zn(2+), Co(2+)
  Evidence for the pathway: by sequence model

Sub-pathway: DL-2,6-diaminopimelate from LL-2,6-diaminopimelate
Step 1 of 1: Diaminopimelate epimerase, gene dapF (RT0401), UniProt Q68WW4, EC 5.1.1.7
  (2S,6S)-2,6-diaminopimelate = meso-2,6-diaminopimelate [RHEA:15393]
  Location: Cytoplasm
  Evidence for the pathway: by sequence model
